HIPK1: pathway-derived functional interactions
Reactome functional interaction network. Organism: Homo sapiens.

- HIPK1 is acted on by [expression control, same complex, shared input] TP53.
- HIPK1 is acted on by [expression control] MYC, YY1.
- HIPK1 is functionally linked, without direction, to [same complex] GATA4, NKX2-5.
- HIPK1 is functionally linked, without direction, to [same reaction] KAT2B, TBX5, WWTR1.